# small subunit ribosomal protein S15e
KEGG ortholog K02958
Symbol: RP-S15e, RPS15

## Pathways
Ribosome (map03010)
Coronavirus disease - COVID-19 (map05171)

## Functional classification
KEGG Orthology (KO) > Brite Hierarchies > Protein families: genetic information processing > Ribosome
Ribosome > Ribosomal proteins > Eukaryotes > Small subunit
Ribosomal proteins [br01610.html] > Ribosomal proteins in prokaryotes and eukaryotes

## Genes in model organisms
Homo sapiens (human): RPS15
Mus musculus (house mouse): Rps15
Drosophila melanogaster (fruit fly): RpS15
Caenorhabditis elegans (nematode): rps-15
Saccharomyces cerevisiae (budding yeast): RPS15
Arabidopsis thaliana (thale cress): RPS15, AT1G33850, AT5G09490, AT5G09500, AT5G09510, AT5G43640, AT5G63070
Rattus norvegicus (rat): Rps15
Danio rerio (zebrafish): rps15
Schizosaccharomyces pombe (fission yeast): rps1501, rps1502
Oryza sativa japonica (Japanese rice): 4334438, RPS15

## Cross-references
COG: COG0185
GO: 0022627

## References
Leger-Silvestre I et al. The ribosomal protein Rps15p is required for nuclear exit of the 40S subunit precursors in yeast. EMBO J 23:2336-47 (2004) doi:10.1038/sj.emboj.7600252
